# Macrophage-capping protein (gene CAPG, UniProt P40121, HMDBP07552, locus 2p11.2); also called Actin regulatory protein CAP-G

Organism: Homo sapiens
Location: Nucleus; Cytoplasm; Melanosome
General function: Involved in actin binding
Specific function: Calcium-sensitive protein which reversibly blocks the barbed ends of actin filaments but does not sever preformed actin filaments. May play an important role in macrophage function. May play a role in regulating cytoplasmic and/or nuclear structures through potential interactions with actin. May bind DNA
Domains: Gelsolin (PF00626)

## Associated metabolites
Calcium

## Gene Ontology
Function: binding; protein binding; cytoskeletal protein binding; actin binding

## References
PMID 15815621, PMID 15489334, PMID 19690332, PMID 17081065, PMID 1322908, PMID 7851883, PMID 7814409